Automatic matches of the figure's words to Homo sapiens gene names (unchecked): PARP1, MFN1, SIRT1, MFN2, OPA1, TRPM4

Caption: Targeting to maintain mitochondrial function is illustrated and summarized. DCI-enriched Tartary buckwheat bran extract (TBBE) inhibits Drp1-related mitochondrial fission; TBBE also enhances MFN1 expression-related mitochondrial fusion and maintains mitochondrial integrity and mitochondrial membrane potential (Δψm). Resveratrol (RSV) activated the TysR/PARP1 signaling pathway to reverse the expression of MFN1, MFN2, and OPA1, sequentially maintaining mitochondrial morphology and mitochondrial membrane potential to preserve endothelial function. Dapagliflozin (DAPA) activated the SIRT1/PGC-1α pathway to increase mitochondrial viability, ATP production, and mitochondrial biogenesis. miR 133a-3p inhibits TRPM4 expression to restore mitochondrial membrane potential and reduce intracellular calcium accumulation-related mitochondrial ROS production
Paper: Targeting Insulin Resistance, Reactive Oxygen Species, Inflammation, Programmed Cell Death, ER Stress, and Mitochondrial Dysfunction for the Therapeutic Prevention of Free Fatty Acid-Induced Vascular Endothelial Lipotoxicity. Chong-Sun Khoi, et al. Antioxidants (Basel). 2024 Dec;13(12). PMC11673094, F5
Pathway figure: Targeting to maintain mitochondrial function is illustrated and summarized
